Schematic diagram represents the mechanism of melatonin neuroprotection in mouse brains following traumatic brain injury (TBI)
Neurological Enhancement Effects of Melatonin against Brain Injury-Induced Oxidative Stress, Neuroinflammation, and Neurodegeneration via AMPK/CREB Signaling. Shafiq Ur Rehman, et al. Cells. 2019 Jul;8(7):760. PMC6678342, F9

The schematic diagram represents the mechanism of melatonin neuroprotection in mouse brains following traumatic brain injury (TBI). The schematic representation showing that melatonin treatment for 7 days reduced oxidative stress and the AMP-activated protein kinase/CAMP-response element-binding (AMPK/CREB) level, inhibited neuroinflammation and neuronal apoptosis, and improved memory functions via regulation of the AMPK/CREB signaling pathway after TBI.
